Clofibrate
Gallus gallus, Comparative Toxicogenomics Database, MeSH D002994

Clofibrate results in increased expression of mRNA:
- CPT1A, EHHADH, LPL (PMID 17495091)

Clofibrate results in decreased expression of mRNA:
- FASN, HMGCR, LDLR (PMID 17495091)
